Type: protein
Organism: Homo sapiens

Curated causal relations that act on it:
- NKX6-3 (Homeobox protein Nkx-6.3) increases the expression of [this protein] by transcriptional regulation.
  Evidence (PMID 26314965; Homo sapiens, AGS cell): In particular, NKX6.3 transcriptional factor was found to bind specifically to the upstream sequences of [this protein], a gastric-specific tumor suppressor, and dramatically increase expression of the latter.

Regulated entity: GKN1
Identifier: Q9NS71
Protein name: Gastrokine-1